# 26 proteasome complex subunit DSS1
KEGG ortholog K10881
Symbol: SHFM1, DSS1, RPN15

## Pathways
  Proteasome (map03050)
  Homologous recombination (map03440)
  Alzheimer disease (map05010)
  Parkinson disease (map05012)
  Amyotrophic lateral sclerosis (map05014)
  Huntington disease (map05016)
  Spinocerebellar ataxia (map05017)
  Prion disease (map05020)
  Pathways of neurodegeneration - multiple diseases (map05022)
  Epstein-Barr virus infection (map05169)

## Functional classification
  KEGG Orthology (KO) > Brite Hierarchies > Protein families: genetic information processing > Messenger RNA biogenesis
  KEGG Orthology (KO) > Brite Hierarchies > Protein families: genetic information processing > Membrane trafficking
  KEGG Orthology (KO) > Brite Hierarchies > Protein families: genetic information processing > Proteasome
  KEGG Orthology (KO) > Brite Hierarchies > Protein families: genetic information processing > DNA repair and recombination proteins
  Messenger RNA biogenesis > Eukaryotic type > mRNA surveillance and transport factors > Transport factors > TREX-2 complex
  Membrane trafficking > Exocytosis > Tethering complex > Exocyst complex assembly proteins
  Proteasome > Eukaryotic proteasome > Regulatory particles > PA700 (19S proteasome) > non-ATPase subunits
  DNA repair and recombination proteins > Eukaryotic type > DSBR (double strand breaks repair) > HR (homologous recombination) > Other HR factors

## Genes in model organisms
  Homo sapiens (human): SEM1
  Mus musculus (house mouse): Sem1
  Drosophila melanogaster (fruit fly): Sem1
  Caenorhabditis elegans (nematode): dss-1
  Saccharomyces cerevisiae (budding yeast): SEM1
  Arabidopsis thaliana (thale cress): DSS1(I), DSS1(V)
  Rattus norvegicus (rat): Sem1
  Danio rerio (zebrafish): sem1
  Schizosaccharomyces pombe (fission yeast): dss1
  Oryza sativa japonica (Japanese rice): 4325173, 4327264

## References
  Sone T et al. Sem1p is a novel subunit of the 26 S proteasome from Saccharomyces cerevisiae. J Biol Chem 279:28807-16 (2004) doi:10.1074/jbc.M403165200
  Kragelund BB et al. DSS1/Sem1, a Multifunctional and Intrinsically Disordered Protein. Trends Biochem Sci 41:446-459 (2016) doi:10.1016/j.tibs.2016.02.004
